Candidate Mus musculus genes, from OCR of the figure and alias matching: Pdk1, Egfr, ras

Caption: Spontaneous autophosphorylation of EGFR mutants may lead to transforming growth factor beta (TGFβ) activation to induce a lymphocyte depleted tumour microenvironment (TME). Tumour-associated EGFR mutations generate spontaneous autophosphorylation of tyrosine residues that facilitate downstream proliferation and survival signalling pathways. These include the RAS/RAF kinase which mediates the phosphorylation and subsequent activation of the mitogen-activated protein kinase kinase (MEK) cascade which in turn activates the extracellular signal-regulated kinase (ERK). In addition, these downstream signalling pathways also include a sustained activation of the phospholipase C (PLC) signalling pathway. The activation of the PLC signalling pathway induces the phosphoinositide 3-kinase (PI3K)-Akt cascade as well as the activation protein kinase C (PKC), which leads to “inside out” activation of integrin complexes, locally inducing the convertion of latent TGFβ into released bio-active TGFβ. The dashed lines in the illustration represent the proposed mechanism leading to TME immune-suppression. According to the proposed mechanism, the bio-active form of TGFβ released within the TME could potentially exert numerous effects, for instance, leading to the generation of a “lymphocyte depleted” immune suppressive tumour microenvironment via exclusion of tumour killing CD8 T-cells, either directly or indirectly by acting on Tregs.
Paper: Emerging Role of EGFR Mutations in Creating an Immune Suppressive Tumour Microenvironment. Simran S. Kapoor, et al. Biomedicines. 2022 Jan;10(1):52. PMC8772868, F2
Pathway figure: Emerging Role of EGFR Mutations in Creating an Immune Suppressive Tumour Microenvironment
